Molecular Mechanisms of Chondrocyte Proliferation and Differentiation
Molecular Mechanisms of Chondrocyte Proliferation and Differentiation. Hui Chen, et al. Front Cell Dev Biol. 2021;9:664168. PMC8194090, F5

The TGF-β and BMP signaling pathway in chondrocytes. When TGF-β or BMPs bind to type II receptor, type I receptor is transphosphorylated, which activate Smad-dependent signaling or non-Smad-dependent signaling (MAPK signaling). In the Smad-dependent signaling, R-Smads (the TGF-β-specific R-Smads is Smad2, 3 and the BMP-specific R-Smads is Smad1, 5, 8) are phosphorylated, and then it forms complexes with Co-Smad (Smad4). Next the complexes transfer into nucleus to regulate the expression of Sox9 and Runx2. MAPK signaling can phosphorylate Runx2 to increase its transcription activity, and it also can activate JNK and p38 kinases to change the balance between Smad2/3 and Smad1/5/8.

Possible Homo sapiens genes, matched automatically to the figure's text: SMAD2, SMAD3, SOX9, RUNX2
Possible Mus musculus genes, matched automatically to the figure's text: Smad2, Smad3, Smad4, Sox9, Runx2, Smad1
